ModelSEED biochemistry: compounds

Elatine (cpd05587): formula C38H51N2O10, charge 1, mass 694.0; SMILES CC[NH+]1C[C@]2(COC(=O)c3ccccc3N3C(=O)CC(C)C3=O)CC[C@H](OC)[C@@]34C1[C@]1(OCO[C@@]15C[C@H](OC)[C@H]1C[C@@H]3[C@@H]5[C@H]1OC)[C@@H](OC)[C@H]24; InChIKey KOWWOODYPWDWOJ-HRFMEMBBSA-O; synonyms Aconitane-4-methanol, 20-ethyl-7,8-(methylenebis(oxy))-, 1,6,14,16-tetramethoxy-2-(3-methyl-2,5-dioxo-1- pyrrolidinyl)benzoate(ester), (1-alpha,6-beta,14-alpha,16-beta)-; Aconitane-4-methanol, 20-ethyl-7,8-(methylenebis(oxy))-, 1,6,14,16-tetramethoxy-2-(3-methyl-2,5-dioxo-1-pyrrolidinyl)benzoate(ester), (1-alpha,6-beta,14-alpha,16-beta)-; KEGG C08681
Erythrophleguine (cpd05588): formula C25H40NO6, charge 1, mass 450.0; SMILES COC(=O)[C@@]1(C)CCC[C@@]2(C)[C@H]1[C@@H](O)C(=O)[C@H]1[C@@H](C)/C(=C/C(=O)OCC[NH+](C)C)CC[C@@H]12; InChIKey DFDLSTQZQLKKOB-KQYSUTHUSA-O; KEGG C08682
Falaconitine (cpd05589): formula C34H48NO10, charge 1, mass 629.0; SMILES CC[NH+]1C[C@]2(COC)[C@H](O)C[C@H](OC)[C@@]34C1[C@@H](C1=C[C@H](OC)[C@@]5(O)C[C@@H]3[C@@H]1[C@H]5OC(=O)c1ccc(OC)c(OC)c1)[C@H](OC)[C@H]24; InChIKey AWCSAXLOUNZFKK-TUCMIPCLSA-O; KEGG C08683
Finaconitine (cpd05590): formula C33H47N2O10, charge 1, mass 630.0; SMILES CC[NH+]1C[C@]2(COC(=O)c3ccccc3NC(C)=O)CC[C@H](OC)[C@]34C1[C@](O)(C[C@H]23)[C@@]1(O)C[C@H](OC)[C@H]2C[C@]4(O)[C@]1(O)[C@H]2OC; InChIKey IUJWSEFNAUXHTB-PEOOALOTSA-O; KEGG C08684
Garryine (cpd05591): formula C22H34NO2, charge 1, mass 343.0; SMILES C=C1[C@H]2CC[C@@H]3[C@@](CC[C@H]4[C@@]35CCC[C@@]4(C)C3OCC[NH+]3C5)(C2)[C@H]1O; InChIKey IVNWJNHFVISYHC-ASBMQCJXSA-O; KEGG C08685
Heteratisine (cpd05592): formula C22H34NO5, charge 1, mass 391.0; SMILES CC[NH+]1C[C@]2(C)CC[C@H](OC)[C@]34C1[C@H]([C@@H](O)[C@H]23)[C@@]1(O)CC[C@H]2C[C@@H]4[C@@H]1C(=O)O2; InChIKey YPSAOPXJHSESSR-AGBQGJAZSA-O; KEGG C08686
Hetisine (cpd05593): formula C20H28NO3, charge 1, mass 329.0; SMILES C=C1C[C@@]23CC4[C@@H]5[C@@]6(C)C[C@H](O)C[C@]57C(C2[C@@H](O)[C@H]1[C@@H](O)[C@H]37)[NH+]4C6; InChIKey PIWJSAMCEMZIDO-PLLFIYLUSA-O; synonyms Hetisan-2,11,13-triol; KEGG C08687
Hypaconitine (cpd05594): formula C33H46NO10, charge 1, mass 615.0; SMILES COC[C@@]12CC[C@H](OC)[C@]34C([C@H]([C@H](OC)[C@H]13)[C@]1(OC(C)=O)[C@H]3[C@@H](OC(=O)c5ccccc5)[C@](O)(C[C@H]34)[C@@H](OC)[C@@H]1O)[NH+](C)C2; InChIKey FIDOCHXHMJHKRW-XVNIRITISA-O; KEGG C08688
Icaceine (cpd05595): formula C22H34NO4, charge 1, mass 376.0; SMILES C[NH+](C)C1COC2C3=C[C@H]4OC(=O)[C@@]5(C)[C@@H](O)CC[C@](C)(C3CCC21C)[C@@H]45; InChIKey MRVMMDQTZLIFLF-IQTYJBGDSA-O; KEGG C08689
Icacine (cpd05596): formula C22H32NO6, charge 1, mass 406.0; SMILES C[NH+](C)[C@H]1CO[C@@H]2[C@@]1(C)CC[C@H]1[C@]34CC[C@](O)(OC3)[C@]3(C)C(=O)O[C@@H]([C@H]43)[C@@H]3O[C@@]231; InChIKey VSTATNJCZCHFTM-QVPHZILJSA-O; KEGG C08690
Indaconitine (cpd05597): formula C34H48NO10, charge 1, mass 629.0; SMILES CC[NH+]1C[C@]2(COC)[C@H](O)C[C@H](OC)[C@]34C1[C@H]([C@H](OC)[C@H]23)[C@@]1(OC(C)=O)C[C@H](OC)[C@@]2(O)C[C@@H]4[C@@H]1[C@H]2OC(=O)c1ccccc1; InChIKey PHDZNMWTZQPAEW-ZIVNFORMSA-O; KEGG C08691
Jesaconitine (cpd05598): formula C35H50NO12, charge 1, mass 675.0; SMILES CC[NH+]1C[C@]2(COC)[C@H](O)C[C@H](OC)[C@]34C1[C@H]([C@H](OC)[C@H]23)[C@]1(OC(C)=O)[C@H]2[C@@H](OC(=O)c3ccc(OC)cc3)[C@](O)(C[C@H]24)[C@@H](OC)[C@@H]1O; InChIKey MGTJNQWIXFSPLC-HQARQGIISA-O; KEGG C08692
Karakoline (cpd05599): formula C22H36NO4, charge 1, mass 377.0; SMILES CC[NH+]1C[C@]2(C)CC[C@H](O)[C@]34C1[C@H](C[C@H]23)[C@@]1(O)C[C@H](OC)[C@H]2C[C@@H]4[C@@H]1[C@H]2O; InChIKey HKQZUYOVMYOFIT-VHNBHZRZSA-O; synonyms Aconitane-1,8,14-triol, 20-ethyl-16-methoxy-4-methyl-, (1-alpha,14-alpha,16-beta)-; KEGG C08693
Lappaconitine (cpd05600): formula C32H45N2O8, charge 1, mass 584.0; SMILES CC[NH+]1C[C@]2(OC(=O)c3ccccc3NC(C)=O)CC[C@H](OC)[C@]34C1[C@H](C[C@H]23)[C@@]1(O)C[C@H](OC)[C@H]2C[C@@H]4[C@]1(O)[C@H]2OC; InChIKey NWBWCXBPKTTZNQ-BAERZWJTSA-O; KEGG C08694
Lindheimerine (cpd05601): formula C22H31NO2, charge 0, mass 342.0; SMILES C=C1[C@@H]2CC[C@H]3[C@]45C=NC[C@](C)(CCC4)[C@H]5CC[C@]3(C2)[C@@H]1OC(C)=O; InChIKey XLRFZCAOXVMMEG-CBDMQDTOSA-N; KEGG C08695
Lycaconitine (cpd05602): formula C36H49N2O10, charge 1, mass 668.0; SMILES CC[NH+]1C[C@]2(COC(=O)c3ccccc3-n3c(O)ccc3O)CC[C@H](OC)[C@]34C1[C@](O)([C@@H](OC)[C@H]23)[C@@]1(O)C[C@H](OC)[C@H]2C[C@@H]4[C@@H]1[C@H]2OC; InChIKey WQBUWBGUTJAIJF-CPIHIRBUSA-O; KEGG C08696
Lycoctonine (cpd05603): formula C25H42NO7, charge 1, mass 467.0; SMILES CC[NH+]1C[C@]2(CO)CC[C@H](OC)[C@]34C1[C@](O)([C@@H](OC)[C@H]23)[C@@]1(O)C[C@H](OC)[C@H]2C[C@@H]4[C@@H]1[C@H]2OC; InChIKey YOTUXHIWBVZAJQ-YAEAOFIFSA-O; KEGG C08697
Mesaconitine (cpd05604): formula C33H46NO11, charge 1, mass 631.0; SMILES COC[C@]12C[NH+](C)C3[C@@H]4[C@H](OC)[C@H]1[C@@]3([C@@H](OC)C[C@H]2O)[C@@H]1C[C@@]2(O)[C@H](OC(=O)c3ccccc3)[C@@H]1[C@]4(OC(C)=O)[C@@H](O)[C@@H]2OC; InChIKey XUHJBXVYNBQQBD-TUWOXVOMSA-O; KEGG C08698
Methyllycaconitine (cpd05605): formula C37H51N2O10, charge 1, mass 682.0; SMILES CC[NH+]1C[C@]2(COC(=O)c3ccccc3N3C(=O)CC(C)C3=O)CC[C@H](OC)[C@]34C1[C@](O)([C@@H](OC)[C@H]23)[C@@]1(O)C[C@H](OC)[C@H]2C[C@@H]4[C@@H]1[C@H]2OC; InChIKey XLTANAWLDBYGFU-ACDIZPBGSA-O; KEGG C08699
Napelline (cpd05606): formula C22H34NO3, charge 1, mass 359.0; SMILES C=C1[C@@H](O)[C@]23C[C@@H]1[C@@H](O)C[C@H]2[C@@]12C4[C@@H]3C[C@@H]1[C@@](C)(CC[C@@H]2O)C[NH+]4CC; InChIKey AZAZKLKDEOMJBJ-BOPAMEKVSA-O; KEGG C08700
Norerythrostachaldine (cpd05607): formula C23H38NO5, charge 1, mass 408.0; SMILES C[NH2+]CCOC(=O)/C=C1\CC[C@H]2[C@@H]([C@@H](O)C[C@H]3[C@@](C)(C=O)[C@@H](O)CC[C@]23C)[C@H]1C; InChIKey UYLBTGMINJIZAG-PQTOTZOPSA-O; KEGG C08701
Nudicauline (cpd05608): formula C38H51N2O11, charge 1, mass 710.0; SMILES CC[NH+]1C[C@]2(COC(=O)c3ccccc3N3C(=O)C[C@H](C)C3=O)CC[C@H](OC)[C@]34C1[C@](O)([C@@H](OC)[C@H]23)[C@@]1(O)C[C@H](OC)[C@H]2C[C@@H]4[C@@H]1[C@H]2OC(C)=O; InChIKey IPWQJEONCUFCOR-RNNMQTRDSA-O; KEGG C08702
Ovatine (cpd05609): formula C24H36NO3, charge 1, mass 385.0; SMILES C=C1[C@@H]2CC[C@@H]3[C@@](CC[C@@H]4[C@@]5(C)CCC[C@]43C3OCC[NH+]3C5)(C2)[C@@H]1OC(C)=O; InChIKey YHPDTHOCMSACJY-ZSZSEDCISA-O; KEGG C08703
Pseudoaconitine (cpd05610): formula C36H52NO12, charge 1, mass 689.0; SMILES CC[NH+]1C[C@]2(COC)[C@H](O)C[C@H](OC)[C@]34C1[C@H]([C@H](OC)[C@H]23)[C@@]1(OC(C)=O)C[C@H](OC)[C@@]2(O)C[C@@H]4[C@@H]1[C@H]2OC(=O)c1ccc(OC)c(OC)c1; InChIKey YVPYMQHYESYLIR-CERQHTHQSA-O; KEGG C08704
Ryanodine (cpd05611): formula C25H35NO9, charge 0, mass 493.0; SMILES CC(C)[C@@]1(O)[C@H](OC(=O)c2ccc[nH]2)[C@@]2(O)[C@@]3(C)C[C@]4(O)O[C@@]5([C@H](O)[C@@H](C)CC[C@]35O)[C@@]2(O)[C@@]14C; InChIKey JJSYXNQGLHBRRK-STBNKRBUSA-N; synonyms Ryania; KEGG C08705
Septentrionine (cpd05612): formula C38H55N2O11, charge 1, mass 714.0; SMILES CC[NH+]1C[C@]2(COC(=O)c3ccccc3NC(=O)CCC(=O)OC)CC[C@H](OC)[C@]34C1[C@](O)([C@@H](OC)[C@H]23)[C@@]1(OC)C[C@H](OC)[C@H]2C[C@@H]4[C@@H]1[C@H]2OC; InChIKey PXDSODACKDGKHO-MOEGOFPBSA-O; KEGG C08706
Songorine (cpd05613): formula C22H32NO3, charge 1, mass 357.0; SMILES C=C1[C@H]2C[C@@]3([C@@H]1O)[C@@H](CC2=O)[C@@]12C4[C@@H]3C[C@@H]1[C@@](C)(CC[C@@H]2O)C[NH+]4CC; InChIKey CBOSLVQFGANWTL-DREQLAFGSA-O; synonyms Napellonine; Zongorine; KEGG C08707
Spiradine A (cpd05614): formula C20H26NO2, charge 1, mass 312.0; SMILES C=C1C[C@]23C[C@]4(O)[C@@H]5[C@@]6(C)CCC[C@]57C(C2C[C@H]1C(=O)[C@H]37)[NH+]4C6; InChIKey YWJLOJZDBLDKSA-YKGWHBRZSA-O; synonyms 6-Hydroxyhetisan-11-one; KEGG C08708
Spiramine A (cpd05615): formula C24H33NO4, charge 0, mass 399.0; SMILES C=C1[C@H]2CC[C@]3([C@@H](C2)[C@]24CCC[C@]5(C)[C@H]2C[C@H]3O[C@H]4N2CCO[C@@H]25)[C@H]1OC(C)=O; InChIKey ZPELMDXCJZDIBP-YIRVGJATSA-N; KEGG C08709
Spirasine I (cpd05616): formula C22H30NO3, charge 1, mass 355.0; SMILES CC1=C[C@]23CC(=O)[C@H]4[C@]56CCC[C@@]4(C)C4OCC[NH+]4[C@@H]5C2C[C@H]1C[C@]63O; InChIKey BDYVYNKEWLPLCY-DPLNZUINSA-O; KEGG C08710
Spiredine (cpd05617): formula C22H27NO3, charge 0, mass 353.0; SMILES C=C1C[C@]23CC(=O)[C@H]4[C@]56CCC[C@@]4(C)C4OCCN4[C@@H]5C2C[C@H]1C(=O)[C@H]36; InChIKey SMCYLHSXVDDYCA-UXTSAHMASA-N; KEGG C08711
Staphidine (cpd05618): formula C42H60N2O, charge 2, mass 608.0; SMILES C[NH+]1C[C@@H]2CC3=C(CC[C@@]45CC6[C@@H](C=C34)[C@]63CC[C@@]4(C[C@]67CC[C@@H]8[C@@]9(C)CCC[C@]8%10C(C6C[C@H]4C[C@H]7%10)[NH+](C)C9)O[C@@H]53)[C@@](C)(C2)C1; InChIKey MIQIFBIWUBAPTB-XWSXAAKKSA-P; KEGG C08712
Talatizamine (cpd05619): formula C24H40NO5, charge 1, mass 421.0; SMILES CC[NH+]1C[C@]2(COC)CC[C@H](OC)[C@]34C1[C@H](C[C@H]23)[C@@]1(O)C[C@H](OC)[C@H]2C[C@@H]4[C@@H]1[C@H]2O; InChIKey BDCURAWBZJMFIK-FLDLCTCNSA-O; KEGG C08713
Thalicsessine (cpd05620): formula C22H27NO4, charge 0, mass 369.0; SMILES C=C1C[C@]23CC(=O)[C@H]4[C@]56CCC[C@]4(C)C(=O)N(CCO)C5C2C[C@H]1C(=O)[C@H]36; InChIKey SOOGRVQQQMCVQZ-WLZQXTLBSA-N; synonyms 21-(2-Hydroxyethyl)-6,21-secohetisan-6,11,19-trione; KEGG C08714
Tricornine (cpd05621): formula C27H44NO8, charge 1, mass 509.0; SMILES CC[NH+]1C[C@]2(COC(C)=O)CC[C@H](OC)[C@]34C1[C@](O)([C@@H](OC)[C@H]23)[C@@]1(O)C[C@H](OC)[C@H]2C[C@@H]4[C@@H]1[C@H]2OC; InChIKey STJQAAPRZLERIZ-VEUWJJFUSA-O; KEGG C08715
Malvidin (cpd05622): formula C17H13O7, charge -1, mass 328.0; SMILES COc1cc(-c2[o+]c3cc(O)cc([O-])c3cc2[O-])cc(OC)c1O; InChIKey KZMACGJDUUWFCH-UHFFFAOYSA-M; synonyms 3,5,7-trihydroxy-2-(4-hydroxy-3,5-dimethoxyphenyl)chromenium; 7-hydroxy-2-(4-hydroxy-3,5-dimethoxyphenyl)-1-benzopyran-1-ium-3,5-bis(olate); 7-hydroxy-2-(4-hydroxy-3,5-dimethoxyphenyl)chromenium-3,5-bis(olate); Malvidin chloride; KEGG C08716; MetaCyc CPD-15051; ChEBI 144781; reaction: UDP-glucose + Malvidin <=> UDP + Enin (rxn55069)
Silychristin (cpd05623): formula C25H22O10, charge 0, mass 482.0; SMILES COc1cc([C@@H]2Oc3c(O)cc([C@H]4Oc5cc(O)cc(O)c5C(=O)[C@@H]4O)cc3[C@H]2CO)ccc1O; InChIKey BMLIIPOXVWESJG-LMBCONBSSA-N; KEGG C08717
Malvin (cpd05624): formula C29H34O17, charge 0, mass 653.0; SMILES COc1cc(-c2[o+]c3cc([O-])cc(O[C@@H]4O[C@H](CO)[C@@H](O)[C@H](O)[C@H]4O)c3cc2O[C@@H]2O[C@H](CO)[C@@H](O)[C@H](O)[C@H]2O)cc(OC)c1O; InChIKey CILLXFBAACIQNS-BTXJZROQSA-N; KEGG C08718
Sophoranone (cpd05625): formula C30H36O4, charge 0, mass 460.0; SMILES CC(C)=CCc1cc([C@@H]2CC(=O)c3ccc(O)c(CC=C(C)C)c3O2)cc(CC=C(C)C)c1O; InChIKey IORSRBKNYXPSDO-NDEPHWFRSA-N; KEGG C08719
Maritimetin (cpd05626): formula C15H10O6, charge 0, mass 286.0; SMILES O=C1/C(=C/c2ccc(O)c(O)c2)Oc2c1ccc(O)c2O; InChIKey PNIFOHGQPKXLJE-SDQBBNPISA-N; KEGG C08720
Monardaein (cpd05628): formula C42H38O23, charge -2, mass 909.0; SMILES O=C1C=CC(=C2Oc3cc(O)cc(O[C@@H]4O[C@H](COC(=O)CC(=O)[O-])[C@@H](OC(=O)CC(=O)[O-])[C@H](O)[C@H]4O)c3C=C2O[C@@H]2O[C@H](C[O+]=C([O-])C=Cc3ccc(O)cc3)[C@@H](O)[C@H](O)[C@H]2O)C=C1; InChIKey HOQNHEQPPFYHLF-QBMVVDGVSA-L; KEGG C08723
Okanin (cpd05629): formula C15H12O6, charge 0, mass 288.0; SMILES O=C(/C=C/c1ccc(O)c(O)c1)c1ccc(O)c(O)c1O; InChIKey GSBNFGRTUCCBTK-DAFODLJHSA-N; KEGG C08724
Petunidin (cpd05632): formula C16H11ClO7, charge -2, mass 314.0; SMILES COc1cc(-c2[o+]c3cc(O)cc([O-])c3cc2[O-])cc(O)c1O.[Cl-]; InChIKey QULMBDNPZCFSPR-UHFFFAOYSA-L; synonyms Petunidin chloride; KEGG C08727
Riccionidin A (cpd05633): formula C15H7O6, charge -1, mass 283.0; SMILES O=c1cc(O)c2c(c1)oc1cc3cc(O)c([O-])cc3oc12; InChIKey KPBXSPCPALXMIO-UHFFFAOYSA-M; KEGG C08728
Rosinidin (cpd05634): formula C17H14O6, charge 0, mass 312.0; SMILES COc1cc(-c2oc3cc(=[O+]C)cc([O-])c-3cc2O)ccc1O; InChIKey GNONHFYAESLOCB-UHFFFAOYSA-N; synonyms 3,5-dihydroxy-2-(4-hydroxy-3-methoxyphenyl)-7-methoxychromenium; KEGG C08729; MetaCyc CPD-15053
Xenognosin A (cpd05636): formula C16H16O3, charge 0, mass 256.0; SMILES COc1cc(O)ccc1C/C=C/c1ccc(O)cc1; InChIKey LOHIEGDVOARVPJ-NSCUHMNNSA-N; KEGG C08731
Albafuran A (cpd05637): formula C24H26O4, charge 0, mass 378.0; SMILES CC(C)=CCC/C(C)=C/Cc1c(O)cc(O)cc1-c1cc2ccc(O)cc2o1; InChIKey KGOOVUKZICPAIZ-FRKPEAEDSA-N; synonyms 4-((2E)-3,7-Dimethyl-2,6-octadienyl)-5-(6-hydroxy-2-benzofuranyl)-1,3-benzenediol; KEGG C08732
2-Chloro-4,6-dihydroxy-1,3,5-triazine (cpd05641): formula C3HClN3O2, charge -1, mass 147.0; SMILES O=c1nc(Cl)[n-]c(=O)[nH]1; InChIKey YDHNHFNGJCKAIZ-UHFFFAOYSA-M; synonyms 6-Chloro-1,3,5-triazine-2,4(1H,3H)-dione; KEGG C08736